Cd14 (MGI:MGI:88318)
Organism: Mus musculus
Type: Gene Ontology causal activity model

Annotated activities:
- Cd14 has lipopolysaccharide binding [GO_REF:0000008]
- Cd14 has lipoteichoic acid binding [GO_REF:0000008]
- Cd14 acts causally upstream of or within cellular response to lipoteichoic acid [GO_REF:0000008]
- Cd14 acts causally upstream of or within positive regulation of tumor necrosis factor production [GO_REF:0000008]
- Cd14 acts causally upstream of or within cellular response to lipopolysaccharide [GO_REF:0000008]
- Cd14 acts causally upstream of or within response to bacterium [PMID 23012479]